Curated chemical-gene interactions, Comparative Toxicogenomics Database
Organism: Mus musculus

The compound results in increased expression of protein:
- Abcc4 (PMID 36073954)

Interactions in context:
- the compound inhibits the reaction [Acetaminophen results in decreased expression of ABCC4 protein] (PMID 36073954)
- the compound inhibits the reaction [Acetaminophen results in decreased expression of CYP2E1 protein] (PMID 36073954)
- the compound results in increased expression of and results in increased activity of CYP2E1 protein (PMID 36073954)
- the compound inhibits the reaction [Acetaminophen results in decreased expression of CYP3A11 protein] (PMID 36073954)
- the compound results in increased expression of and results in increased activity of CYP3A11 protein (PMID 36073954)
- the compound promotes the reaction [Acetaminophen results in increased secretion of GOT1 protein] (PMID 36073954)
- the compound promotes the reaction [Acetaminophen results in increased secretion of GPT protein] (PMID 36073954)
- the compound inhibits the reaction [Acetaminophen results in decreased expression of GSTA1 protein] (PMID 36073954)
- the compound results in increased localization of and results in increased activity of NR1I2 protein (PMID 36073954)

Effects on cell and tissue processes:
- the compound promotes the reaction [Acetaminophen results in increased response to paracetamol], in Liver (PMID 36073954)

Compound: Saint John's wort extract (MeSH C000713259)
